Reaction catalysed:
- 1-(5-phospho-beta-D-ribosyl)-ATP + H2O = 1-(5-phospho-beta-D-ribosyl)-5'-AMP + diphosphate + H(+)
Rhea reactions: 1-(5-phospho-beta-D-ribosyl)-ATP + H2O = 1-(5-phospho-beta-D-ribosyl)-5'-AMP + diphosphate + H(+) (RHEA:22828)
Cofactors recorded on its proteins: Zn(2+) (6)
Pathways recorded on its proteins:
- Amino-acid biosynthesis; L-histidine biosynthesis; L-histidine from 5-phospho-alpha-D-ribose 1-diphosphate (418)

Swiss-Prot proteins (347 in 345 organisms):
- Acidiphilium cryptum (strain JF-5): hisE (A5FYE6)
- Acidovorax sp. (strain JS42): hisE (A1W446)
- Agrobacterium fabrum (strain C58 / ATCC 33970) (Agrobacterium tumefaciens (strain C58)): hisE (Q8UJ91)
- Albidiferax ferrireducens (strain ATCC BAA-621 / DSM 15236 / T118) (Rhodoferax ferrireducens): hisE (Q21U89)
- Alcanivorax borkumensis (strain ATCC 700651 / DSM 11573 / NCIMB 13689 / SK2): hisE (Q0VMA1)
- Alkalilimnicola ehrlichii (strain ATCC BAA-1101 / DSM 17681 / MLHE-1): hisE (Q0A5D4)
- Aquifex aeolicus (strain VF5): hisI (O67780)
- Arabidopsis thaliana (Mouse-ear cress): HISN2 (O82768)
- Aromatoleum aromaticum (strain DSM 19018 / LMG 30748 / EbN1) (Azoarcus sp. (strain EbN1)): hisE (Q5P797)
- Arthrobacter sp. (strain FB24): hisE (A0JVK3)
- Azoarcus olearius: hisE (A1KAV2)
- Azorhizobium caulinodans (strain ATCC 43989 / DSM 5975 / JCM 20966 / LMG 6465 / NBRC 14845 / NCIMB 13405 / ORS 571): hisE (A8HYT3)
- Azospirillum brasilense: hisE (P26722)
- Azotobacter chroococcum mcd 1: hisE (Q43926)
- Azotobacter vinelandii (strain DJ / ATCC BAA-1303): hisE (C1DHS6)
- Bacillus anthracis: hisE (P60534)
- Bacillus anthracis (strain A0248): hisE (C3P507)
- Bacillus anthracis (strain CDC 684 / NRRL 3495): hisE (C3L9P5)
- Bacillus cereus (strain 03BB102): hisE (C1EMQ9)
- Bacillus cereus (strain AH187): hisE (B7HKD6)
- Bacillus cereus (strain AH820): hisE (B7JFZ7)
- Bacillus cereus (strain ATCC 10987 / NRS 248): hisE (P62346)
- Bacillus cereus (strain ATCC 14579 / DSM 31 / CCUG 7414 / JCM 2152 / NBRC 15305 / NCIMB 9373 / NCTC 2599 / NRRL B-3711): hisE (Q81G00)
- Bacillus cereus (strain B4264): hisE (B7HHG7)
- Bacillus cereus (strain G9842): hisE (B7INA5)
- Bacillus cereus (strain Q1): hisE (B9IV02)
- Bacillus cereus (strain ZK / E33L): hisE (Q63DW6)
- Bacillus cytotoxicus (strain DSM 22905 / CIP 110041 / 391-98 / NVH 391-98): hisE (A7GMV2)
- Bacillus mycoides (strain KBAB4) (Bacillus weihenstephanensis): hisE (A9VLH9)
- Bacillus subtilis (strain 168): hisI (O34912)
- Bacillus thuringiensis (strain Al Hakam): hisE (A0RBM4)
- Bacillus thuringiensis subsp. konkukian (strain 97-27): hisE (Q6HLE1)
- Bacteroides thetaiotaomicron (strain ATCC 29148 / DSM 2079 / JCM 5827 / CCUG 10774 / NCTC 10582 / VPI-5482 / E50): hisI (Q8A7Z7)
- Beutenbergia cavernae (strain ATCC BAA-8 / DSM 12333 / CCUG 43141 / JCM 11478 / NBRC 16432 / NCIMB 13614 / HKI 0122): hisE (C5C6A2)
- Bifidobacterium adolescentis (strain ATCC 15703 / DSM 20083 / NCTC 11814 / E194a): hisE (A1A1J2)
- Bifidobacterium animalis subsp. lactis (strain AD011): hisE (B8DUC2)
- Bifidobacterium longum (strain DJO10A): hisE (B3DS06)
- Bifidobacterium longum (strain NCC 2705): hisE (Q8G694)
- Bifidobacterium longum subsp. infantis (strain ATCC 15697 / DSM 20088 / JCM 1222 / NCTC 11817 / S12): hisE (B7GRM5)
- Blochmanniella floridana: hisI (Q7VQW4)
- Bordetella avium (strain 197N): hisE (Q2KTS9)
- Bordetella bronchiseptica (strain ATCC BAA-588 / NCTC 13252 / RB50) (Alcaligenes bronchisepticus): hisE (Q7WDX7)
- Bordetella parapertussis (strain 12822 / ATCC BAA-587 / NCTC 13253): hisE (Q7W2X7)
- Bordetella pertussis (strain Tohama I / ATCC BAA-589 / NCTC 13251): hisE (Q7VSY4)
- Bradyrhizobium diazoefficiens (strain JCM 10833 / BCRC 13528 / IAM 13628 / NBRC 14792 / USDA 110): hisE1 (Q89WM3), hisE2 (Q938W0)
- Brucella abortus (strain 2308): hisE (Q2YQY7)
- Brucella abortus (strain S19): hisE (B2S985)
- Brucella abortus biovar 1 (strain 9-941): hisE (Q57AH2)
- Brucella anthropi (strain ATCC 49188 / DSM 6882 / CCUG 24695 / JCM 21032 / LMG 3331 / NBRC 15819 / NCTC 12168 / Alc 37) (Ochrobactrum anthropi): hisE (A6WX51)
- Brucella canis (strain ATCC 23365 / NCTC 10854 / RM-666): hisE (A9M9S0)
- Brucella melitensis biotype 1 (strain ATCC 23456 / CCUG 17765 / NCTC 10094 / 16M): hisE (P64351)
- Brucella melitensis biotype 2 (strain ATCC 23457): hisE (C0RFX4)
- Brucella ovis (strain ATCC 25840 / 63/290 / NCTC 10512): hisE (A5VT44)
- Brucella suis (strain ATCC 23445 / NCTC 10510): hisE (B0CJI7)
- Brucella suis biovar 1 (strain 1330): hisE (P64352)
- Buchnera aphidicola subsp. Acyrthosiphon pisum (strain APS) (Acyrthosiphon pisum symbiotic bacterium): hisI (P57207)
- Buchnera aphidicola subsp. Baizongia pistaciae (strain Bp): hisI (Q89AX6)
- Buchnera aphidicola subsp. Schizaphis graminum (strain Sg): hisI (Q9ZHE0)
- Burkholderia ambifaria (strain ATCC BAA-244 / DSM 16087 / CCUG 44356 / LMG 19182 / AMMD) (Burkholderia cepacia (strain AMMD)): hisE (Q0BIW2)
- Burkholderia ambifaria (strain MC40-6): hisE (B1YRW3)
- Burkholderia cenocepacia (strain ATCC BAA-245 / DSM 16553 / LMG 16656 / NCTC 13227 / J2315 / CF5610) (Burkholderia cepacia (strain J2315)): hisE (B4E643)
- Burkholderia cenocepacia (strain HI2424): hisE (A0K3W0)
- Burkholderia lata (strain ATCC 17760 / DSM 23089 / LMG 22485 / NCIMB 9086 / R18194 / 383): hisE (Q39K83)
- Burkholderia mallei (strain ATCC 23344): hisE (Q62GE7)
- Burkholderia mallei (strain NCTC 10229): hisE (A2S756)
- Burkholderia mallei (strain NCTC 10247): hisE (A3MPU2)
- Burkholderia mallei (strain SAVP1): hisE (A1V8H7)
- Burkholderia multivorans (strain ATCC 17616 / 249): hisE (Q845U5)
- Burkholderia orbicola (strain AU 1054): hisE (Q1BS33)
- Burkholderia orbicola (strain MC0-3): hisE (B1JUA7)
- Burkholderia pseudomallei (strain 1106a): hisE (A3P025)
- Burkholderia pseudomallei (strain 1710b): hisE (Q3JN04)
- Burkholderia pseudomallei (strain 668): hisE (A3NE91)
- Burkholderia pseudomallei (strain K96243): hisE (Q63Q94)
- Burkholderia thailandensis (strain ATCC 700388 / DSM 13276 / CCUG 48851 / CIP 106301 / E264): hisE (Q2SUB0)
- Burkholderia vietnamiensis (strain G4 / LMG 22486) (Burkholderia cepacia (strain R1808)): hisE (A4JAX1)
- Caldanaerobacter subterraneus subsp. tengcongensis (strain DSM 15242 / JCM 11007 / NBRC 100824 / MB4) (Thermoanaerobacter tengcongensis): hisI (Q8R886)
- Campylobacter jejuni subsp. jejuni serotype O:2 (strain ATCC 700819 / NCTC 11168): hisI (Q9PM71)
- Candida albicans (Yeast): HIS4 (O74712)
- Caulobacter sp. (strain K31): hisE (B0T797)
- Caulobacter vibrioides (strain ATCC 19089 / CIP 103742 / CB 15) (Caulobacter crescentus): hisE (Q9A228)
- Caulobacter vibrioides (strain NA1000 / CB15N) (Caulobacter crescentus): hisE (B8GW16)
- Cereibacter sphaeroides (strain ATCC 17023 / DSM 158 / JCM 6121 / CCUG 31486 / LMG 2827 / NBRC 12203 / NCIMB 8253 / ATH 2.4.1.) (Rhodobacter sphaeroides): hisE (P50935)
- Cereibacter sphaeroides (strain ATCC 17025 / ATH 2.4.3) (Rhodobacter sphaeroides): hisE (A4WUS9)
- Cereibacter sphaeroides (strain ATCC 17029 / ATH 2.4.9) (Rhodobacter sphaeroides): hisE (A3PI61)
- Cereibacter sphaeroides (strain KD131 / KCTC 12085) (Rhodobacter sphaeroides): hisE (B9KPC7)
- Chelativorans sp. (strain BNC1): hisE (Q11CK6)
- Chromobacterium violaceum (strain ATCC 12472 / DSM 30191 / JCM 1249 / CCUG 213 / NBRC 12614 / NCIMB 9131 / NCTC 9757 / MK): hisE (Q7P0E6)
- Chromohalobacter israelensis (strain ATCC BAA-138 / DSM 3043 / CIP 106854 / NCIMB 13768 / 1H11) (Chromohalobacter salexigens): hisE (Q1R002)
- Clavibacter michiganensis subsp. michiganensis (strain NCPPB 382): hisE (A5CRW4)
- Clavibacter sepedonicus (Clavibacter michiganensis subsp. sepedonicus): hisE (B0REU9)
- Clostridium acetobutylicum (strain ATCC 824 / DSM 792 / JCM 1419 / IAM 19013 / LMG 5710 / NBRC 13948 / NRRL B-527 / VKM B-1787 / 2291 / W): hisE (Q97KH6)
- Clostridium botulinum (strain ATCC 19397 / Type A): hisE (A7FU84)
- Clostridium botulinum (strain Hall / ATCC 3502 / NCTC 13319 / Type A): hisE (A5I248)
- Clostridium botulinum (strain Kyoto / Type A2): hisE (C1FN44)
- Clostridium botulinum (strain Okra / Type B1): hisE (B1ILB2)
- Clostridium novyi (strain NT): hisE (A0PXP9)
- Clostridium tetani (strain Massachusetts / E88): hisE (Q898L3)
- Corynebacterium aurimucosum (strain ATCC 700975 / DSM 44827 / CIP 107346 / CN-1) (Corynebacterium nigricans): hisE (C3PG92)
- Corynebacterium diphtheriae (strain ATCC 700971 / NCTC 13129 / Biotype gravis): hisE (P60535)
- Corynebacterium efficiens (strain DSM 44549 / YS-314 / AJ 12310 / JCM 11189 / NBRC 100395): hisE (Q8FTD4)
- Corynebacterium glutamicum (strain ATCC 13032 / DSM 20300 / JCM 1318 / BCRC 11384 / CCUG 27702 / LMG 3730 / NBRC 12168 / NCIMB 10025 / NRRL B-2784 / 534): hisE (Q9Z471)
- Corynebacterium glutamicum (strain R): hisE (A4QE91)
- Cupriavidus metallidurans (strain ATCC 43123 / DSM 2839 / NBRC 102507 / CH34) (Ralstonia metallidurans): hisE (Q1LIB4)
- Cupriavidus necator (strain ATCC 17699 / DSM 428 / KCTC 22496 / NCIMB 10442 / H16 / Stanier 337) (Ralstonia eutropha): hisE (Q0K695)
- Cupriavidus pinatubonensis (strain JMP 134 / LMG 1197) (Cupriavidus necator (strain JMP 134)): hisE (Q46WM0)
- Cutibacterium acnes (strain DSM 16379 / KPA171202) (Propionibacterium acnes): hisE (Q6A7U7)
- Dechloromonas aromatica (strain RCB): hisE (Q47AM5)
- Deinococcus radiodurans (strain ATCC 13939 / DSM 20539 / JCM 16871 / CCUG 27074 / LMG 4051 / NBRC 15346 / NCIMB 9279 / VKM B-1422 / R1): hisI (Q9RWD6)
- Dinoroseobacter shibae (strain DSM 16493 / NCIMB 14021 / DFL 12): hisE (A8LSV9)
- Ectopseudomonas mendocina (strain ymp) (Pseudomonas mendocina): hisE (A4XPM3)
- Erythrobacter litoralis (strain HTCC2594): hisE (Q2N8I9)
- Escherichia coli (strain K12): hisI (P06989)
- Escherichia coli O157:H7: hisI (Q9S5G3)
- Escherichia coli O6:H1 (strain CFT073 / ATCC 700928 / UPEC): hisI (Q8FG47)
- Geobacter metallireducens (strain ATCC 53774 / DSM 7210 / GS-15): hisE (Q39YP1)
- Geobacter sulfurreducens (strain ATCC 51573 / DSM 12127 / PCA): hisE (P60536)
- Geotalea daltonii (strain DSM 22248 / JCM 15807 / FRC-32) (Geobacter daltonii): hisE (B9M0M1)
- Gillisella ampelina (strain ATCC BAA-846 / DSM 112012 / S4) (Agrobacterium vitis): hisE (B9JXX0)
- Gloeobacter violaceus (strain ATCC 29082 / PCC 7421): hisI (Q7NLB5)
- Gluconobacter oxydans (strain 621H) (Gluconobacter suboxydans): hisE (Q5FTN2)
- Granulibacter bethesdensis (strain ATCC BAA-1260 / CGDNIH1): hisE (Q0BPX5)
- Haemophilus influenzae (strain ATCC 51907 / DSM 11121 / KW20 / Rd): hisI (P44434)
- Hahella chejuensis (strain KCTC 2396): hisE (Q2SN16)
- Halalkalibacterium halodurans (strain ATCC BAA-125 / DSM 18197 / FERM 7344 / JCM 9153 / C-125) (Bacillus halodurans): hisI (Q9K6Z7)
- Haloarcula marismortui (strain ATCC 43049 / DSM 3752 / JCM 8966 / VKM B-1809) (Halobacterium marismortui): hisE (Q5UZW6)
- Halobacterium salinarum (strain ATCC 29341 / DSM 671 / R1): hisE (B0R877)
- Halobacterium salinarum (strain ATCC 700922 / JCM 11081 / NRC-1) (Halobacterium halobium): hisE (Q9HMD4)
- Haloquadratum walsbyi (strain DSM 16790 / HBSQ001): hisE (Q18KL7)
- Halorhodospira halophila (strain DSM 244 / SL1) (Ectothiorhodospira halophila (strain DSM 244 / SL1)): hisE (A1WW04)
- Helicobacter hepaticus (strain ATCC 51449 / 3B1): hisI (Q7VJ02)
- Herminiimonas arsenicoxydans: hisE (A4G9I4)
- Hydrogenovibrio crunogenus (strain DSM 25203 / XCL-2) (Thiomicrospira crunogena): hisE (Q31E63)
- Ignicoccus hospitalis (strain KIN4/I / DSM 18386 / JCM 14125): hisE (A8A8G1)
- Jannaschia sp. (strain CCS1): hisE (Q28NJ9)
- Janthinobacterium sp. (strain Marseille) (Minibacterium massiliensis): hisE (A6T374)
- Klebsiella pneumoniae: hisI (O24714)
- Kluyveromyces lactis (strain ATCC 8585 / CBS 2359 / DSM 70799 / NBRC 1267 / NRRL Y-1140 / WM37) (Yeast) (Candida sphaerica): HIS4 (O13471)
- Kocuria rhizophila (strain ATCC 9341 / DSM 348 / NBRC 103217 / DC2201): hisE (B2GGU7)
- Komagataella pastoris (Yeast) (Pichia pastoris): HIS4 (P45353)
- Lacticaseibacillus casei (strain BL23) (Lactobacillus casei): hisE (B3WEC9)
- Lacticaseibacillus paracasei (strain ATCC 334 / BCRC 17002 / CCUG 31169 / CIP 107868 / KCTC 3260 / NRRL B-441) (Lactobacillus paracasei): hisE (Q039B7)
- Lactiplantibacillus plantarum (strain ATCC BAA-793 / NCIMB 8826 / WCFS1) (Lactobacillus plantarum): hisE (Q88UE5)
- Lactococcus lactis subsp. lactis (strain IL1403) (Streptococcus lactis): hisI (Q02130)
- Leifsonia xyli subsp. xyli (strain CTCB07): hisE (Q6AF75)
- Leptospira biflexa serovar Patoc (strain Patoc 1 / ATCC 23582 / Paris): hisE (B0SMB9)
- Leptospira biflexa serovar Patoc (strain Patoc 1 / Ames): hisE (B0SDY7)
- Leptospira borgpetersenii serovar Hardjo-bovis (strain JB197): hisE (Q04V97)
- Leptospira borgpetersenii serovar Hardjo-bovis (strain L550): hisE (Q04Y79)
- Leptospira interrogans serogroup Icterohaemorrhagiae serovar Lai (strain 56601): hisE (Q8EXX8)
- Leptospira interrogans serogroup Icterohaemorrhagiae serovar copenhageni (strain Fiocruz L1-130): hisE (P62347)
- Leuconostoc mesenteroides subsp. mesenteroides (strain ATCC 8293 / DSM 20343 / BCRC 11652 / CCM 1803 / JCM 6124 / NCDO 523 / NBRC 100496 / NCIMB 8023 / NCTC 12954 / NRRL B-1118 / 37Y): hisE (Q03VY2)
- Limosilactobacillus fermentum (strain NBRC 3956 / LMG 18251) (Lactobacillus fermentum): hisE (B2GBR7)
- Listeria innocua serovar 6a (strain ATCC BAA-680 / CLIP 11262): hisE (Q92E90)
- Listeria monocytogenes serotype 4a (strain HCC23): hisE (B8DA64)
- Listeria monocytogenes serotype 4b (strain CLIP80459): hisE (C1L0J0)
- Listeria monocytogenes serotype 4b (strain F2365): hisE (Q722Y9)
- Listeria monocytogenes serovar 1/2a (strain ATCC BAA-679 / EGD-e): hisE (Q8Y9G7)
- Listeria welshimeri serovar 6b (strain ATCC 35897 / DSM 20650 / CCUG 15529 / CIP 8149 / NCTC 11857 / SLCC 5334 / V8): hisE (A0AG13)
- Magnetococcus marinus (strain ATCC BAA-1437 / JCM 17883 / MC-1): hisE (A0LCF5)
- Marinobacter nauticus (strain ATCC 700491 / DSM 11845 / VT8) (Marinobacter aquaeolei): hisE (A1U671)
- Mesorhizobium japonicum (strain LMG 29417 / CECT 9101 / MAFF 303099) (Mesorhizobium loti (strain MAFF 303099)): hisE (Q98CT0)
- Metallosphaera sedula (strain ATCC 51363 / DSM 5348 / JCM 9185 / NBRC 15509 / TH2): hisE (A4YI36)
- Methanobrevibacter smithii (strain ATCC 35061 / DSM 861 / OCM 144 / PS): hisE (A5UM80)
- Methanocaldococcus jannaschii (strain ATCC 43067 / DSM 2661 / JAL-1 / JCM 10045 / NBRC 100440) (Methanococcus jannaschii): hisE (Q57750)
- Methanocella arvoryzae (strain DSM 22066 / NBRC 105507 / MRE50): hisE (Q0W1M3)
- Methanococcoides burtonii (strain DSM 6242 / NBRC 107633 / OCM 468 / ACE-M): hisE (Q12UV8)
- Methanococcus aeolicus (strain ATCC BAA-1280 / DSM 17508 / OCM 812 / Nankai-3): hisE (A6UTD9)
- Methanococcus maripaludis (strain C5 / ATCC BAA-1333): hisE (A4G0E2)
- Methanococcus maripaludis (strain C6 / ATCC BAA-1332): hisE (A9A8P0)
- Methanococcus maripaludis (strain C7 / ATCC BAA-1331): hisE (A6VI38)
- Methanococcus maripaludis (strain DSM 14266 / JCM 13030 / NBRC 101832 / S2 / LL): hisE (P62348)
- Methanococcus vannielii (strain ATCC 35089 / DSM 1224 / JCM 13029 / OCM 148 / SB): hisE (A6UR44)
- Methanocorpusculum labreanum (strain ATCC 43576 / DSM 4855 / Z): hisE (A2ST94)
- Methanoculleus marisnigri (strain ATCC 35101 / DSM 1498 / JR1): hisE (A3CWF5)
- Methanopyrus kandleri (strain AV19 / DSM 6324 / JCM 9639 / NBRC 100938): hisE (P58835)
- Methanoregula boonei (strain DSM 21154 / JCM 14090 / 6A8): hisE (A7IA25)
- Methanosarcina acetivorans (strain ATCC 35395 / DSM 2834 / JCM 12185 / C2A): hisE (P58834)
- Methanosarcina barkeri (strain Fusaro / DSM 804): hisE (Q46AJ8)
- Methanosarcina mazei (strain ATCC BAA-159 / DSM 3647 / Goe1 / Go1 / JCM 11833 / OCM 88) (Methanosarcina frisia): hisE (Q8PUG2)
- Methanosphaera stadtmanae (strain ATCC 43021 / DSM 3091 / JCM 11832 / MCB-3): hisE (Q2NHF0)
- Methanosphaerula palustris (strain ATCC BAA-1556 / DSM 19958 / E1-9c): hisE (B8GKC9)
- Methanothermobacter thermautotrophicus (strain ATCC 29096 / DSM 1053 / JCM 10044 / NBRC 100330 / Delta H) (Methanobacterium thermoautotrophicum): hisE (O27344)
- Methylibium petroleiphilum (strain ATCC BAA-1232 / LMG 22953 / PM1): hisE (A2SE11)
- Methylobacillus flagellatus (strain ATCC 51484 / DSM 6875 / VKM B-1610 / KT): hisE (Q1H4R0)
- Methylobacterium nodulans (strain LMG 21967 / CNCM I-2342 / ORS 2060): hisE (B8IPH2)
- Methylobacterium radiotolerans (strain ATCC 27329 / DSM 1819 / JCM 2831 / NBRC 15690 / NCIMB 10815 / 0-1): hisE (B1M0Q0)
- Methylobacterium sp. (strain 4-46): hisE (B0UHR4)
- Methylococcus capsulatus (strain ATCC 33009 / NCIMB 11132 / Bath): hisE (Q603K5)
- Micrococcus luteus (strain ATCC 4698 / DSM 20030 / JCM 1464 / CCM 169 / CCUG 5858 / IAM 1056 / NBRC 3333 / NCIMB 9278 / NCTC 2665 / VKM Ac-2230) (Micrococcus lysodeikticus): hisE (C5CBJ9)
- Mycobacterium avium (strain 104): hisE (A0QFA4)
- Mycobacterium bovis (strain ATCC BAA-935 / AF2122/97): hisE (P0A5B2)
- Mycobacterium bovis (strain BCG / Pasteur 1173P2): hisE (A1KKG5)
- Mycobacterium bovis (strain BCG / Tokyo 172 / ATCC 35737 / TMC 1019): hisE (C1AQ38)
- Mycobacterium leprae (strain Br4923): hisE (B8ZRE4)
- Mycobacterium leprae (strain TN): hisE (Q49786)
- Mycobacterium marinum (strain ATCC BAA-535 / M): hisE (B2HFX5)
- Mycobacterium sp. (strain JLS): hisE (A3Q1B0)
- Mycobacterium sp. (strain KMS): hisE (A1UHU4)
- Mycobacterium sp. (strain MCS): hisE (Q1B781)
- Mycobacterium tuberculosis (strain ATCC 25177 / H37Ra): hisE (A5U4E8)
- Mycobacterium tuberculosis (strain ATCC 25618 / H37Rv): hisE (P9WMM9)
- Mycobacterium tuberculosis (strain CDC 1551 / Oshkosh): hisE (P9WMM8)
- Mycobacterium ulcerans (strain Agy99): hisE (A0PQV0)
- Mycobacteroides abscessus (strain ATCC 19977 / DSM 44196 / CCUG 20993 / CIP 104536 / JCM 13569 / NCTC 13031 / TMC 1543 / L948) (Mycobacterium abscessus): hisE (B1MPG1)
- Mycolicibacterium gilvum (strain PYR-GCK) (Mycobacterium gilvum (strain PYR-GCK)): hisE (A4TB82)
- Mycolicibacterium paratuberculosis (strain ATCC BAA-968 / K-10) (Mycobacterium paratuberculosis): hisE (P60537)
- Mycolicibacterium smegmatis (strain ATCC 700084 / mc(2)155) (Mycobacterium smegmatis): hisE (A0QZX2)
- Mycolicibacterium vanbaalenii (strain DSM 7251 / JCM 13017 / BCRC 16820 / KCTC 9966 / NRRL B-24157 / PYR-1) (Mycobacterium vanbaalenii): hisE (A1TAR6)
- Natronomonas pharaonis (strain ATCC 35678 / DSM 2160 / CIP 103997 / JCM 8858 / NBRC 14720 / NCIMB 2260 / Gabara) (Halobacterium pharaonis): hisE (Q3IU57)
- Neisseria gonorrhoeae (strain ATCC 700825 / FA 1090): hisE (Q5FA47)
- Neisseria meningitidis serogroup A / serotype 4A (strain DSM 15465 / Z2491): hisE (Q9JVJ9)
- Neisseria meningitidis serogroup B (strain ATCC BAA-335 / MC58): hisE (Q9K0J4)
- Neisseria meningitidis serogroup C / serotype 2a (strain ATCC 700532 / DSM 15464 / FAM18): hisE (A1KSL1)
- Neurospora crassa (strain ATCC 24698 / 74-OR23-1A / CBS 708.71 / DSM 1257 / FGSC 987): his-3 (P07685)
- Nitrobacter hamburgensis (strain DSM 10229 / NCIMB 13809 / X14): hisE (Q1QRW9)
- Nitrobacter winogradskyi (strain ATCC 25391 / DSM 10237 / CIP 104748 / NCIMB 11846 / Nb-255): hisE (Q3SWF2)
- Nitrosococcus oceani (strain ATCC 19707 / BCRC 17464 / JCM 30415 / NCIMB 11848 / C-107): hisE (Q3J6P9)
- Nitrosomonas europaea (strain ATCC 19718 / CIP 103999 / KCTC 2705 / NBRC 14298): hisE (Q82WM7)
- Nitrosomonas eutropha (strain DSM 101675 / C91 / Nm57): hisE (Q0AET9)
- Nitrosospira multiformis (strain ATCC 25196 / NCIMB 11849 / C 71): hisE (Q2YAV2)
- Nocardia farcinica (strain IFM 10152): hisE (Q5YUV8)
- Nocardioides sp. (strain ATCC BAA-499 / JS614): hisE (A1SJH0)
- Nostoc sp. (strain PCC 7120 / SAG 25.82 / UTEX 2576): hisI (Q8YS28)
- Novosphingobium aromaticivorans (strain ATCC 700278 / DSM 12444 / CCUG 56034 / CIP 105152 / NBRC 16084 / F199): hisE (Q2G9L7)
- Oceanobacillus iheyensis (strain DSM 14371 / CIP 107618 / JCM 11309 / KCTC 3954 / HTE831): hisI (Q8CXM8)
- Paenarthrobacter aurescens (strain TC1): hisE (A1R5R9)
- Paraburkholderia xenovorans (strain LB400): hisE (Q13TR2)
- Paracidovorax citrulli (strain AAC00-1) (Acidovorax citrulli): hisE (A1TL08)
- Paracoccus denitrificans (strain Pd 1222): hisE (A1B389)
- Paramagnetospirillum magneticum (strain ATCC 700264 / AMB-1) (Magnetospirillum magneticum): hisE (Q2VYJ1)
- Parasynechococcus marenigrum (strain WH8102): hisI (Q7U635)
- Parvibaculum lavamentivorans (strain DS-1 / DSM 13023 / NCIMB 13966): hisE (A7HSG7)
- Pasteurella multocida (strain Pm70): hisI (Q9CLL8)
- Pelobacter propionicus (strain DSM 2379 / NBRC 103807 / OttBd1): hisE (A1ATH9)
- Pelotomaculum thermopropionicum (strain DSM 13744 / JCM 10971 / SI): hisE (A5CZ71)
- Photobacterium profundum (strain SS9): hisI (P62349)
- Photorhabdus laumondii subsp. laumondii (strain DSM 15139 / CIP 105565 / TT01) (Photorhabdus luminescens subsp. laumondii): hisI (Q7N6I6)
- Polaromonas sp. (strain JS666 / ATCC BAA-500): hisE (Q12FC5)
- Prochlorococcus marinus (strain MIT 9313): hisI (Q7TV28)
- Prochlorococcus marinus (strain SARG / CCMP1375 / SS120): hisI (Q7VD07)
- Prochlorococcus marinus subsp. pastoris (strain CCMP1986 / NIES-2087 / MED4): hisI (Q7TUC7)
- Pseudarthrobacter chlorophenolicus (strain ATCC 700700 / DSM 12829 / CIP 107037 / JCM 12360 / KCTC 9906 / NCIMB 13794 / A6) (Arthrobacter chlorophenolicus): hisE (B8H6U0)
- Pseudomonas aeruginosa (strain ATCC 15692 / DSM 22644 / CIP 104116 / JCM 14847 / LMG 12228 / 1C / PRS 101 / PAO1): hisE (Q9HUB6)
- Pseudomonas aeruginosa (strain LESB58): hisE (B7V3G0)
- Pseudomonas aeruginosa (strain UCBPP-PA14): hisE (Q02EV0)
- Pseudomonas entomophila (strain DSM 28517 / CCUG 61470 / CECT 7985 / L48): hisE (Q1I3S6)
- Pseudomonas fluorescens (strain ATCC BAA-477 / NRRL B-23932 / Pf-5): hisE (Q4KJL6)
- Pseudomonas fluorescens (strain Pf0-1): hisE (Q3KJC9)
- Pseudomonas fluorescens (strain SBW25): hisE (C3K8U0)
- Pseudomonas paraeruginosa (strain DSM 24068 / PA7) (Pseudomonas aeruginosa (strain PA7)): hisE (A6VDJ0)
- Pseudomonas putida (strain ATCC 47054 / DSM 6125 / CFBP 8728 / NCIMB 11950 / KT2440): hisE (Q88D14)
- Pseudomonas putida (strain ATCC 700007 / DSM 6899 / JCM 31910 / BCRC 17059 / LMG 24140 / F1): hisE (A5WA49)
- Pseudomonas putida (strain GB-1): hisE (B0KM40)
- Pseudomonas putida (strain W619): hisE (B1J2S4)
- Pseudomonas savastanoi pv. phaseolicola (strain 1448A / Race 6) (Pseudomonas syringae pv. phaseolicola (strain 1448A / Race 6)): hisE (Q48PJ8)
- Pseudomonas syringae pv. syringae (strain B728a): hisE (Q4ZZG7)
- Pseudomonas syringae pv. tomato (strain ATCC BAA-871 / DC3000): hisE (Q87UY8)
- Pyrobaculum aerophilum (strain ATCC 51768 / DSM 7523 / JCM 9630 / CIP 104966 / NBRC 100827 / IM2): hisE (Q8ZY18)
- Pyrobaculum arsenaticum (strain DSM 13514 / JCM 11321 / PZ6): hisE (A4WHB4)
- Pyrobaculum calidifontis (strain DSM 21063 / JCM 11548 / VA1): hisE (A3MSF6)
- Pyrobaculum islandicum (strain DSM 4184 / JCM 9189 / GEO3): hisE (A1RTU9)
- Pyrobaculum neutrophilum (strain DSM 2338 / JCM 9278 / NBRC 100436 / V24Sta) (Thermoproteus neutrophilus): hisE (B1YAN0)
- Pyrococcus furiosus (strain ATCC 43587 / DSM 3638 / JCM 8422 / Vc1): hisI (P58853)
- Ralstonia nicotianae (strain ATCC BAA-1114 / GMI1000) (Ralstonia solanacearum): hisE (Q8XV87)
- Ralstonia pickettii (strain 12J): hisE (B2UEE3)
- Rhizobium etli (strain ATCC 51251 / DSM 11541 / JCM 21823 / NBRC 15573 / CFN 42): hisE (Q2KE62)
- Rhizobium etli (strain CIAT 652): hisE (B3PWH8)
- Rhizobium johnstonii (strain DSM 114642 / LMG 32736 / 3841) (Rhizobium leguminosarum bv. viciae): hisE (Q1MNF9)
- Rhizobium leguminosarum bv. trifolii (strain WSM2304): hisE (B5ZV90)
- Rhizobium meliloti (strain 1021) (Ensifer meliloti) (Sinorhizobium meliloti): hisE (Q92TB4)
- Rhizobium rhizogenes (strain K84 / ATCC BAA-868) (Agrobacterium radiobacter): hisE (B9JG64)
- Rhizorhabdus wittichii (strain DSM 6014 / CCUG 31198 / JCM 15750 / NBRC 105917 / EY 4224 / RW1) (Sphingomonas wittichii): hisE (A5V9F7)
- Rhodobacter capsulatus (strain ATCC BAA-309 / NBRC 16581 / SB1003): hisE (O30723)
- Rhodococcus erythropolis (strain PR4 / NBRC 100887): hisE (C0ZZV8)
- Rhodococcus jostii (strain RHA1): hisE (Q0SIE8)
- Rhodococcus opacus (strain B4): hisE (C1ASQ8)
- Rhodopirellula baltica (strain DSM 10527 / NCIMB 13988 / SH1): hisE (Q7URL1)
- Rhodopseudomonas palustris (strain ATCC BAA-98 / CGA009): hisE1 (P60538), hisE2 (P60539)
- Rhodospirillum rubrum (strain ATCC 11170 / ATH 1.1.1 / DSM 467 / LMG 4362 / NCIMB 8255 / S1): hisE (Q2RNA8)
- Roseobacter denitrificans (strain ATCC 33942 / OCh 114) (Erythrobacter sp. (strain OCh 114)) (Roseobacter denitrificans): hisE (Q162Q0)
- Ruegeria pomeroyi (strain ATCC 700808 / DSM 15171 / DSS-3) (Silicibacter pomeroyi): hisE (Q5LUA0)
- Ruegeria sp. (strain TM1040) (Silicibacter sp.): hisE (Q1GEZ2)
- Ruthia magnifica subsp. Calyptogena magnifica: hisE (A1AVW2)
- Saccharolobus islandicus (strain L.S.2.15 / Lassen #1) (Sulfolobus islandicus): hisE (C3MQI3)
- Saccharolobus islandicus (strain M.14.25 / Kamchatka #1) (Sulfolobus islandicus): hisE (C3MW61)
- Saccharolobus islandicus (strain M.16.27) (Sulfolobus islandicus): hisE (C3N6A4)
- Saccharolobus islandicus (strain M.16.4 / Kamchatka #3) (Sulfolobus islandicus): hisE (C4KHR8)
- Saccharolobus islandicus (strain Y.G.57.14 / Yellowstone #1) (Sulfolobus islandicus): hisE (C3NER1)
- Saccharolobus islandicus (strain Y.N.15.51 / Yellowstone #2) (Sulfolobus islandicus): hisE (C3NGY3)
- Saccharolobus solfataricus (strain ATCC 35092 / DSM 1617 / JCM 11322 / P2) (Sulfolobus solfataricus): hisE (O33776)
- Saccharomyces bayanus (Yeast) (Saccharomyces uvarum x Saccharomyces eubayanus): HIS4 (Q12670)
- Saccharomyces cerevisiae (strain ATCC 204508 / S288c) (Baker's yeast): HIS4 (P00815)
- Saccharophagus degradans (strain 2-40 / ATCC 43961 / DSM 17024): hisE (Q21FP9)
- Saccharopolyspora erythraea (strain ATCC 11635 / DSM 40517 / JCM 4748 / NBRC 13426 / NCIMB 8594 / NRRL 2338): hisE (A4FBW7)
- Salinibacter ruber (strain DSM 13855 / M31): hisE (Q2S4L5)
- Salmonella typhi: hisI (Q8Z5J6)
- Salmonella typhimurium (strain LT2 / SGSC1412 / ATCC 700720): hisI (P10367)
- Schizosaccharomyces pombe (strain 972 / ATCC 24843) (Fission yeast): his7 (O59667)
- Shewanella oneidensis (strain ATCC 700550 / JCM 31522 / CIP 106686 / LMG 19005 / NCIMB 14063 / MR-1): hisI (Q8EFB6)
- Shigella flexneri: hisI (P37793)
- Shigella sonnei (strain Ss046): hisI (Q3Z0F9)
- Sinorhizobium fredii (strain NBRC 101917 / NGR234): hisE (C3MBC0)
- Sinorhizobium medicae (strain WSM419) (Ensifer medicae): hisE (A6UEK2)
- Sphingopyxis alaskensis (strain DSM 13593 / LMG 18877 / RB2256) (Sphingomonas alaskensis): hisE (Q1GQI3)
- Staphylococcus aureus (strain COL): hisI (Q5HCM5)
- Staphylococcus aureus (strain MRSA252): hisI (Q6GDD2)
- Staphylococcus aureus (strain MSSA476): hisI (Q6G603)
- Staphylococcus aureus (strain MW2): hisI (Q8NUI4)
- Staphylococcus aureus (strain Mu50 / ATCC 700699): hisI (P64355)
- Staphylococcus aureus (strain N315): hisI (P64356)
- Staphylococcus epidermidis (strain ATCC 12228 / FDA PCI 1200): hisI (Q8CQ91)
- Staphylococcus epidermidis (strain ATCC 35984 / DSM 28319 / BCRC 17069 / CCUG 31568 / BM 3577 / RP62A): hisI (Q5HKP3)
- Streptococcus gordonii (strain Challis / ATCC 35105 / BCRC 15272 / CH1 / DL1 / V288): hisE (A8AY22)
- Streptococcus sanguinis (strain SK36): hisE (A3CNS8)
- Streptococcus thermophilus (strain ATCC BAA-491 / LMD-9): hisE (Q03K84)
- Streptomyces avermitilis (strain ATCC 31267 / DSM 46492 / JCM 5070 / NBRC 14893 / NCIMB 12804 / NRRL 8165 / MA-4680): hisE (Q827L8)
- Streptomyces coelicolor (strain ATCC BAA-471 / A3(2) / M145): hisE (Q9EWK0)
- Streptomyces griseus subsp. griseus (strain JCM 4626 / CBS 651.72 / NBRC 13350 / KCC S-0626 / ISP 5235): hisE (B1W4A6)
- Stutzerimonas stutzeri (strain A1501) (Pseudomonas stutzeri): hisE (A4VGE1)
- Sulfolobus acidocaldarius (strain ATCC 33909 / DSM 639 / JCM 8929 / NBRC 15157 / NCIMB 11770): hisE (Q4J8I7)
- Sulfurisphaera tokodaii (strain DSM 16993 / JCM 10545 / NBRC 100140 / 7) (Sulfolobus tokodaii): hisE (Q970Y8)
- Synechocystis sp. (strain ATCC 27184 / PCC 6803 / Kazusa): hisI (P74755)
- Teredinibacter turnerae (strain ATCC 39867 / T7901): hisE (C6AR38)
- Thermoanaerobacter pseudethanolicus (strain ATCC 33223 / 39E) (Clostridium thermohydrosulfuricum): hisI (Q9RPQ3)
- Thermobifida fusca (strain YX): hisE (Q47TK1)
- Thermosynechococcus vestitus (strain NIES-2133 / IAM M-273 / BP-1): hisI (Q8DM88)
- Thermotoga maritima (strain ATCC 43589 / DSM 3109 / JCM 10099 / NBRC 100826 / MSB8): hisI (Q9X0C5)
- Thermus thermophilus (strain ATCC BAA-163 / DSM 7039 / HB27): hisI (P62350)
- Thiobacillus denitrificans (strain ATCC 25259 / T1): hisE (Q3SI69)
- Trichlorobacter lovleyi (strain ATCC BAA-1151 / DSM 17278 / SZ) (Geobacter lovleyi): hisE (B3E616)
- Variovorax paradoxus (strain S110): hisE (C5CQK2)
- Verminephrobacter eiseniae (strain EF01-2): hisE (A1WFS9)
- Vesicomyosocius okutanii subsp. Calyptogena okutanii (strain HA): hisE (A5CXC6)
- Vibrio cholerae serotype O1 (strain ATCC 39315 / El Tor Inaba N16961): hisI (Q9KSW7)
- Vibrio parahaemolyticus serotype O3:K6 (strain RIMD 2210633): hisI (Q87QK5)
- Vibrio vulnificus (strain CMCP6): hisI (Q8D8Q6)
- Vibrio vulnificus (strain YJ016): hisI (Q7MLS0)
- Wolinella succinogenes (strain ATCC 29543 / DSM 1740 / CCUG 13145 / JCM 31913 / LMG 7466 / NCTC 11488 / FDC 602W) (Vibrio succinogenes): hisI (Q7MAQ8)
- Xanthomonas campestris pv. campestris (strain ATCC 33913 / DSM 3586 / NCPPB 528 / LMG 568 / P 25): hisI (Q8P9N8)
- Xanthomonas citri pv. citri (strain 306): hisI (Q8PLG5)
- Xylella fastidiosa (strain 9a5c): hisI (Q9PBD1)
- Xylella fastidiosa (strain Temecula1 / ATCC 700964): hisI (Q87C35)
- Yersinia pestis: hisI (Q8ZFY1)
- Zymomonas mobilis subsp. mobilis (strain ATCC 31821 / ZM4 / CP4): hisE (Q5NMD7)

This is EC 3.6.1.31, phosphoribosyl-ATP diphosphatase.
Other names: phosphoribosyladenosine triphosphate pyrophosphatase; phosphoribosyl-ATP pyrophosphatase
Class: Hydrolases (EC 3.-.-.-) > Acting on acid anhydrides (EC 3.6.-.-) > In phosphorus-containing anhydrides (EC 3.6.1.-)
Comments:
- The Neurospora crassa enzyme also catalyzes the reactions of EC 1.1.1.23 and EC 3.5.4.19.
